Relations of Homo sapiens DDX19A in PhosphoSitePlus, through Pathway Commons

DDX19A has its phosphorylation controlled by CHEK1 [PMID 21851590, 23312004, 23749302, 24275569].